Tricarboxylic acid cycle in Candida glabrata (strain ATCC 2001 / BCRC 20586 / JCM 3761 / NBRC 0622 / NRRL Y-65 / CBS 138) (Yeast) (Nakaseomyces glabratus)

Class: Carbohydrate metabolism

Sub-pathway: fumarate from succinate (eukaryal route)
Step 1 of 1: Succinate dehydrogenase [ubiquinone] iron-sulfur subunit, mitochondrial, gene SDH2 (CAGL0C03223g), UniProt Q6FWS8, EC 1.3.5.1
  a quinone + succinate = fumarate + a quinol [RHEA:40523]
  Cofactors: [2Fe-2S] cluster, [3Fe-4S] cluster, [4Fe-4S] cluster
  Location: Mitochondrion inner membrane; Peripheral membrane protein; Matrix side
